3,4,5-tri-O-galloylquinic acid
Homo sapiens, Comparative Toxicogenomics Database, MeSH C061995

Effects on cell and tissue processes:
- 3,4,5-tri-O-galloylquinic acid results in increased cell death, in Stomach, Cell Line, Tumor (PMID 27894855)
